Reaction: Urdamycinone B = 104-2
Not balanced or not checked.
Compounds:
- Urdamycinone B (MNXM5985; chebi:32283), C25H24O8, charge 0, SMILES C[C@H]1O[C@@H](C2=CC=C3C(=O)C4=C5C(=O)C[C@](C)(O)CC5=CC=C4C(=O)C3=C2O)C[C@@H](O)[C@@H]1O
- 104-2 (MNXM6629; chebi:31051), C25H24O9, charge 0, SMILES C[C@H]1O[C@@H](C2=CC=C3C(=O)C4=C5C(=O)C[C@](C)(O)CC5=C(O)C=C4C(=O)C3=C2O)C[C@@H](O)[C@@H]1O

The same reaction in each source database:
- KEGG: Urdamycinone B <=> 104-2
- ModelSEED: Urdamycinone B = 104-2

Names: R06661

Source identifiers: KEGG R06661, ModelSEED rxn04496
MetaNetX MNXR110429
